Pathway figure: Wnt/Axin1/Beta-Catenin Signaling Regulates Asymmetric Nodal Activation, Elaboration, and Concordance of CNS Asymmetries
Paper: Wnt/Axin1/β-Catenin Signaling Regulates Asymmetric Nodal Activation, Elaboration, and Concordance of CNS Asymmetries. Matthias Carl, et al. Neuron. 2007 Aug 2;55(3):393-405. PMC1940036, F6
Possible Homo sapiens genes, matched automatically to the figure's text: PITX2, AXIN1, NODAL
Possible Mus musculus genes, matched automatically to the figure's text: Pitx2, Axin1, Nodal

Caption: A Model for the Establishment and Elaboration of CNS AsymmetryOn the left side of the schematic, events in the epiphysial region of the forebrain from late gastrula to 20 somite stage are indicated in the large blue oval. Events in the LPM are shown in the green boxes. Black lines and lettering indicate that the gene/pathway is active, while gray lines and lettering indicate repression/lack of activation.In the late gastrula neural plate, Axin1 bilaterally represses Wnt signaling in the epithalamus, allowing the establishment of bilateral repression of epithalamic Nodal expression that is carried through to late somite stages. This repression is overcome on the left side by Spw activity from the LPM.In the LPM, the Nodal pathway is activated by Nodal signals emanating from around KV (or the node—see ), and activation is subsequently propagated through the left LPM and is shut down on the right. Manipulations to Wnt signaling at this stage (after regression of KV) can disrupt the propagation of Nodal expression. Not shown is the ability of Nodal signals on one side of the LPM to block activation of the pathway on the other side (). Although Spw normally only relieves repression in the left epithalamus, the bilateral symmetry of repression in the epithalamus means that any manipulations or mutations that result in right-sided Spw activity will concordantly lead to right-sided epithalamic activation of Nodal signaling.On the right side of the schematic, events downstream of left-sided activation of Nodal signaling are shown. Nodal signaling influences the laterality of parapineal and habenular asymmetries, but not their establishment per se. How Nodal does this is unknown, and it is not clear whether the pathway exerts its effects primarily through actions on the parapineal, the left habenula, or both (dashed arrows). Axin1 is required for the elaboration of asymmetries downstream of Nodal signaling, both for timely migration of parapineal cells (pp) and for the communication between habenula and parapineal that ensure concordant elaboration of neuroanatomical asymmetries.The spiral symbolises the ciliary flow in KV; lhab, left habenula; rhab, right habenula; L, left; R, right.
